Organism: Mus musculus

Receptors in cell-cell communication lists:
Igf1 (Insulin-like growth factor 1): listed by OmniPath ligrecextra; inhibition; PMID 7683646, 16713569
Igf2 (Insulin-like growth factor 2): listed by OmniPath ligrecextra; inhibition; PMID 7683646, 10407151, 16713569, 33961781
Igfl (Insulin growth factor-like family member): listed by OmniPath ligrecextra; inhibition

Ligand: Igfbp6
Protein name: Insulin-like growth factor-binding protein 6